IRX5 (Homo sapiens): relations recorded in Comparative Toxicogenomics Database
This database curates links between chemicals and genes. Its gene-to-gene pairs are inferred by rule, often only because both genes are linked to the same chemical, so the cited papers may not show a direct effect.

IRX5 has its expression controlled by NOG [PMID 27188386].
IRX5 is affected by 2,3,7,8-tetrachlorodibenzodioxine [PMID 19684285, 29704546]; 2-palmitoylglycerol [PMID 37199045]; CH-223191 [PMID 29704546]; Lactic Acid [PMID 30851411]; N(alpha)-methyl-L-tryptophan [PMID 31054353]; Resveratrol [PMID 23557933]; all-trans-retinoic acid [PMID 33167477]; arsenite(3-) [PMID 23974009]; benzo[a]pyrene [PMID 19770486, 20064835]; cadmium dichloride [PMID 26472689]; carbamazepine [PMID 25979313]; clothianidin [PMID 31626844]; copper(II) sulfate [PMID 19549813]; cytarabine [PMID 21198554]; dorsomorphin [PMID 27188386]; entinostat [PMID 26272509, 27188386]; lead(0) [PMID 31636367]; menadione [PMID 20044591]; nickel atom [PMID 24768652, 25583101]; sodium arsenite [PMID 28589171]; sunitinib [PMID 31533062]; temozolomide [PMID 31758290]; trichostatin A [PMID 24935251, 26272509, 27188386]; triclosan [PMID 30510588]; tunicamycin [PMID 22378314].
IRX5 is affected by valproic acid [PMID 19136453, 23179753, 24935251, 26272509, 27188386, 29154799].